MNXR182371: RXN66-15.c.metaexp.NAD_NADH

Reaction: NADH + H(+) + 4,4-dimethyl-5alpha-cholest-8-en-3beta-ol + O2 = 4alpha-hydroxymethyl-4beta-methyl-5alpha-cholest-8-en-3beta-ol + NAD(+) + H2O
Mass and charge balanced.
EC numbers: 1.14.13.72 (Transferred entry: 1.14.18.9)

The same reaction in each source database:
- ModelSEED rxn37462 (RXN66-15.c.metaexp.NAD_NADH): NADH + O2 + H+ + 4,4-Dimethyl-5alpha-cholesta-8-en-3beta-ol = H2O + NAD + 4alpha-hydroxymethyl-4beta-methyl-5alpha-cholesta-8-en-3beta-ol
- ModelSEED rxn37464 (RXN66-15.e.metaexp.NAD_NADH): NADH + O2 + H+ + 4,4-Dimethyl-5alpha-cholesta-8-en-3beta-ol = H2O + NAD + 4alpha-hydroxymethyl-4beta-methyl-5alpha-cholesta-8-en-3beta-ol
- ModelSEED rxn37466 (RXN66-15.r.metaexp.NAD_NADH): NADH + O2 + H+ + 4,4-Dimethyl-5alpha-cholesta-8-en-3beta-ol = H2O + NAD + 4alpha-hydroxymethyl-4beta-methyl-5alpha-cholesta-8-en-3beta-ol
